# PITPNM1, phosphatidylinositol transfer protein, membrane-associated 1 (Macaca mulatta)

Lipid-related gene in the LIPID MAPS Proteome Database (LMP014582). Gene ID 721716.

Alternate names: phosphatidylinositol transfer protein, membrane-associated 1;
Map Location: chromosome:14